Alkylation, Protein leads to Increase, Mitochondrial dysfunction
Key event relationship 3135, AOP-Wiki
Upstream event: Alkylation, Protein
Downstream event: Increase, Mitochondrial dysfunction

Part of:
- Renal protein alkylation leading to kidney toxicity (AOP 258)